SynGO synapse annotation of Vps52
GO-CAM causal activity model. Organism: Mus musculus.
Rationale: Figure 3. immunogold labeling of Vps52 in mouse CA1 hippocampal pyramidal cells. "Immunoreactive metal particles for Vps52 were distributed in various compartments including the cell body, dendrite, dendritic spine, axon, and nerve terminal (Fig. 3A-F). Quantitative analysis revealed that the highest density of immunoreactive particles was detected in the dendrite and cell body with approximately twofold higher density than that in the dendritic spine, axon, and nerve terminal". Experimental description: "C57BL/6 mice were used for immunoprecipitation, immunoblotting, and immunohistochemical analyses, and pregnant ICR mice were used for hippocampal primary culture" "rabbit anti-Vps52 IgG (1.0 μg/ml, Cat. No. HPA042667, Atlas Antibodies AB, Bromma, Sweden), which had been raised against the recombinant protein corresponding to amino acids 56-154 of mouse Vps52 (GeneBank accession no. NM_172620)."
Gene products: Vps52

Annotated activities:
1. activity of Vps52 [cell-based assay, electron microscopy, immunodetection assay: PMID 32473257]
   occurs in: presynapse (part of hippocampal formation) [PMID 32473257]